# References for The Bacterophage Dp-1 Holin (Dp-1 Holin) Family (TC 1.E.24)

Escobedo, S., A.B. Campelo, U. Wegmann, P. García, A. Rodríguez, and B. Martínez. (2019). Insight into the Lytic Functions of the Lactococcal Prophage TP712. Viruses 11:.
Labrie, S., N. Vukov, M.J. Loessner, and S. Moineau. (2004). Distribution and composition of the lysis cassette of Lactococcus lactis phages and functional analysis of bacteriophage ul36 holin. FEMS Microbiol. Lett. 233: 37-43.
Paulsen, I.T., L. Banerjei, G.S.A. Myers, K.E. Nelson, R. Seshadri, T.D. Read, D.E. Fouts, J.A. Eisen, S.R. Gill, J.F. Heidelberg, H. Tettelin, R.J. Dodson, L. Umayam, L. Brinkac, M. Beanan, S. Daugherty, R.T. DeBoy, S. Durkin, J. Kolonay, R. Madupu, W. Nelson, J. Vamathevan, B. Tran, J. Upton, T. Hansen, J. Shetty, H. Khouri, T. Utterback, D. Radune, K.A. Ketchum, B.A. Dougherty, and C.M. Fraser. (2003). Role of Mobile DNA in the Evolution of Vancomycin-Resistant Enterococcus faecalis. Science. 299: 2071-2074.
Roces, C., A.B. Campelo, S. Escobedo, U. Wegmann, P. García, A. Rodríguez, and B. Martínez. (2016). Reduced Binding of the Endolysin LysTP712 to Lactococcus lactis ΔftsH Contributes to Phage Resistance. Front Microbiol 7: 138.
Sheehan, M.M., García, J.L., López R., and García P. (1997). The lytic enzyme of the pneumococcal phage Dp-1: a chimeric lysin of intergeneric origin. Mol Microbiol. 25: 717-725.